glutaminyl-tRNAgln biosynthesis via transamidation

Organism: Arabidopsis thaliana
Source: AraCyc 15.0

Reactions in order:
1. a tRNAGln + L-glutamate + ATP => an L-glutamyl-[tRNAGln] + AMP + diphosphate (EC 6.1.1.24; RXN-9386)
   no enzyme is linked to this step in the database
2. L-glutamine + an L-glutamyl-[tRNAGln] + ATP + H2O => L-glutamate + an L-glutaminyl-[tRNAGln] + phosphate + ADP + H+ (EC 6.3.5.7; 6.3.5.7-RXN)
   enzyme: glutaminyl-tRNA synthase (glutamine-hydrolysing), encoded by AT4G05400.1, AT5G07360.1, AT1G48520.1, AT3G25660.1; evidence: computational

Genes (4): AT4G05400, AT5G07360, GATB, AT3G25660

Identifier: PWY-5921
Synonyms: glutaminyl-tRNAgln biosynthesis via transamidation
Pathway class: Aminoacyl-tRNA Charging
Evidence: experimental
References: PMID 18441100

Summary:
The production of glutaminyl-tRNAGln can occur in two different ways. In Gram-negative bacteria and in the cytosol of eukaryotic cells, there are separate tRNA synthetases for charging a tRNAGln with L-glutamine and a tRNAglu with L-glutamate (see tRNA charging). However, Gram-positive bacteria (such as Bacillus subtilis), archaea and the chloroplasts and mitochondria of eukaryotic cells lack a synthetase for charging a tRNAGln with L-glutamine (although in some protists and fungi, it is imported from the cytosol into mitochondria). This results in a misacylation of a tRNAGln with L-glutamate by a nondiscriminating glutamyl-tRNAGlx synthetase. A second enzyme, glutamyl-tRNAGln amidotransferase, is used to transamidate the misacylated an L-glutamyl-[tRNAGln] to glutaminyl-tRNAGln. In [PMID 9342321] and in [PMID 18441100]).

Other tRNA-dependent amino acid transformations have been reported for asparaginyl-tRNA, selenocysteinyl-tRNA and formylmethionyl-tRNA (reviewed in [PMID 9048478]).
